3-dehydroquinate dehydratase (gene AROD, UniProt C0MGL4, HMDBP13006); also called 3-dehydroquinase, Type I DHQase, Type I dehydroquinase, DHQ1

Organism: Streptococcus equi subsp. zooepidemicus H70
EC: 4.2.1.10
Specific function: Involved in the third step of the chorismate pathway, which leads to the biosynthesis of aromatic amino acids. Catalyzes the cis-dehydration of 3-dehydroquinate (DHQ) and introduces the first double bond of the aromatic ring to yield 3-dehydroshikimate.
Domains: DHquinase_I (PF01487)

Associated metabolites
D-Erythrose

Pathways
Biosynthesis of amino acids (map01230); Biosynthesis of secondary metabolites (map01110); chorismate biosynthesis; Phenylalanine, tyrosine and tryptophan biosynthesis (map00400)

Gene Ontology
Biological process: chorismate biosynthetic process; aromatic amino acid family biosynthetic process; cellular amino acid biosynthetic process
Molecular function: 3-dehydroquinate dehydratase activity

References
PMID 19325880